Succinic aldehyde
KEGG compound C16835
Also called: Succindialdehyde

[Properties]
* Formula: C4H6O2
* Exact mass: 86.0368
* Mol weight: 86.09

[Reactions]
* Tegafur + [Reduced NADPH---hemoprotein reductase] + Oxygen <=> 5-FU + Succinic aldehyde + [Oxidized NADPH---hemoprotein reductase] + H2O (R08225, EC 1.14.14.-)

[Cross-references]
* CAS: 638-37-9
* PubChem: 96023359
* ChEBI: 80762
* NIKKAJI: J6.923J
